Rmnd5b: innate immunity interactions
Curated in InnateDB. Organism: Mus musculus.

- Stat4 interacts with Rmnd5b (transcriptional regulation; Rmnd5b dna). chromatin immunoprecipitation array, CD4-positive helper T cell, PMID 19710469